Reaction: 5'-Phosphoribosylglycinamide + 10-Formyl-5,8-dideazafolate <-> 5'-Phosphoribosyl-N-formylglycinamide + 5,8-Dideazafolate (SABIO-RK)

Escherichia coli: phosphoribosylglycinamide formyltransferase (EC 2.1.2.2), purN (P08179). Source: Subcloning, characterization, and affinity labeling of Escherichia coli glycinamide ribonucleotide transformylase (PMID 2185839).
  10-Formyl-5,8-dideazafolate + 5'-Phosphoribosylglycinamide => 5,8-Dideazafolate + 5'-Phosphoribosyl-N-formylglycinamide; rate law Sequential; recombinant; 26 °C; Km(10-Formyl-5,8-dideazafolate) 1.67e-05 ± 3e-06 M, kcat 16.1 ± 1.3 s^-1, kcat/Km(10-Formyl-5,8-dideazafolate) 9.6e+05 M^-1 s^-1, concentration(10-Formyl-5,8-dideazafolate) 1e-06 to 0.0001 M, concentration(5'-Phosphoribosylglycinamide) 5e-06 to 0.0002 M, concentration(unknown compound) 1e-09 to 5e-09 M, Km(5'-Phosphoribosylglycinamide) 1.92e-05 ± 3.7e-06 M
  10-Formyl-5,8-dideazafolate + 5'-Phosphoribosylglycinamide => 5,8-Dideazafolate + 5'-Phosphoribosyl-N-formylglycinamide; rate law Sequential; recombinant; 26 °C; concentration(10-Formyl-5,8-dideazafolate) 1e-06 to 0.0001 M, concentration(unknown compound) 1e-09 to 5e-09 M, kcat/Km(10-Formyl-5,8-dideazafolate) 1.1e+06 M^-1 s^-1, Km(5'-Phosphoribosylglycinamide) 2.35e-05 ± 4.6e-06 M, Km(10-Formyl-5,8-dideazafolate) 3.65e-05 ± 6.4e-06 M, concentration(5'-Phosphoribosylglycinamide) 5e-06 to 0.0002 M, kcat 40 ± 8 s^-1
  10-Formyl-5,8-dideazafolate + 5'-Phosphoribosylglycinamide => 5'-Phosphoribosyl-N-formylglycinamide + 5,8-Dideazafolate; rate law Product inhibition; recombinant; 26 °C; concentration(5'-Phosphoribosylglycinamide) 5e-06 to 0.0002 M, concentration(10-Formyl-5,8-dideazafolate) 1e-06 to 0.0001 M, concentration(unknown compound) 1e-09 to 5e-09 M, Ki(5,8-Dideazafolate) 1.8e-05 ± 2e-06 M
  5'-Phosphoribosylglycinamide + 10-Formyl-5,8-dideazafolate => 5,8-Dideazafolate + 5'-Phosphoribosyl-N-formylglycinamide; rate law Product inhibition; recombinant; 26 °C; concentration(5'-Phosphoribosylglycinamide) 5e-06 to 0.0002 M, concentration(10-Formyl-5,8-dideazafolate) 1e-06 to 0.0001 M, Ki(5,8-Dideazafolate) 2.8e-05 ± 3e-06 M, concentration(unknown compound) 1e-09 to 5e-09 M
  10-Formyl-5,8-dideazafolate + 5'-Phosphoribosylglycinamide => 5,8-Dideazafolate + 5'-Phosphoribosyl-N-formylglycinamide; inhibited by 10-Formyl-2,4-diamino-5,8-dideazafolate; rate law Noncompetitive inhibition; recombinant; 26 °C; concentration(5'-Phosphoribosylglycinamide) 0.0002 M, concentration(10-Formyl-5,8-dideazafolate) 1e-06 to 0.0001 M, Ki(10-Formyl-2,4-diamino-5,8-dideazafolate) 9.6e-05 ± 1e-05 M, concentration(unknown compound) 1e-09 to 5e-09 M
  10-Formyl-5,8-dideazafolate + 5'-Phosphoribosylglycinamide => 5'-Phosphoribosyl-N-formylglycinamide + 5,8-Dideazafolate; inhibited by N10-(Bromoacetyl)-5,8-dideazafolate; rate law Inhibition; recombinant; 26 °C; kinact 0.00045 s^-1, Ki(N10-(Bromoacetyl)-5,8-dideazafolate) 2.34e-05 M, concentration(unknown compound) 5e-07 M
Mus musculus: phosphoribosylglycinamide formyltransferase (EC 2.1.2.2).
  10-Formyl-5,8-dideazafolate + 5'-Phosphoribosylglycinamide => 5'-Phosphoribosyl-N-formylglycinamide + 5,8-Dideazafolate; rate law Product inhibition; recombinant; pH 7.5, 25 °C; concentration(5'-Phosphoribosylglycinamide) 5e-06 M, Ki(5,8-Dideazafolate) 9.4e-08 to 1.07e-07 M, concentration(unknown compound) 7.5e-10 M, concentration(10-Formyl-5,8-dideazafolate) 1e-06 M
Mus musculus: phosphoribosylglycinamide formyltransferase (EC 2.1.2.2), Gart (Q64737). Source: Tight binding of folate substrates and inhibitors to recombinant mouse glycinamide ribonucleotide formyltransferase (PMID 9265631).
  5'-Phosphoribosylglycinamide + 10-Formyl-5,8-dideazafolate => 5'-Phosphoribosyl-N-formylglycinamide + 5,8-Dideazafolate; tissue leukemia cell; rate law Michaelis-Menten; recombinant; pH 7.5, 25 °C; concentration(10-Formyl-5,8-dideazafolate) 5e-08 to 1e-05 M, concentration(5'-Phosphoribosylglycinamide) 5e-06 M, concentration(unknown compound) 7.5e-10 M, Km(10-Formyl-5,8-dideazafolate) 7.5e-08 ± 1.4e-08 M
  5'-Phosphoribosylglycinamide + 10-Formyl-5,8-dideazafolate => 5,8-Dideazafolate + 5'-Phosphoribosyl-N-formylglycinamide; tissue leukemia cell; inhibited by (6R)-5,10-Dideazatetrahydrofolate; rate law Competitive inhibition; recombinant; pH 7.5, 25 °C; concentration(10-Formyl-5,8-dideazafolate) 1e-06 M, concentration(unknown compound) 7.5e-10 M, concentration(5'-Phosphoribosylglycinamide) 5e-06 M, Ki((6R)-5,10-Dideazatetrahydrofolate) 5.6e-09 ± 1.2e-09 M
  5'-Phosphoribosylglycinamide + 10-Formyl-5,8-dideazafolate => 5,8-Dideazafolate + 5'-Phosphoribosyl-N-formylglycinamide; tissue leukemia cell; inhibited by 2-Desamino-5,10-Dideazatetrahydrofolate; rate law Inhibition; recombinant; pH 7.5, 25 °C; concentration(5'-Phosphoribosylglycinamide) 5e-06 M, concentration(10-Formyl-5,8-dideazafolate) 1e-06 M, Ki(2-Desamino-5,10-Dideazatetrahydrofolate) 1.2e-06 M, concentration(unknown compound) 7.5e-10 M
  5'-Phosphoribosylglycinamide + 10-Formyl-5,8-dideazafolate => 5,8-Dideazafolate + 5'-Phosphoribosyl-N-formylglycinamide; tissue leukemia cell; inhibited by 5-Deazatetrahydrofolate; rate law Inhibition; recombinant; pH 7.5, 25 °C; concentration(5'-Phosphoribosylglycinamide) 5e-06 M, Ki(5-Deazatetrahydrofolate) 5.1e-09 M, concentration(10-Formyl-5,8-dideazafolate) 1e-06 M, concentration(unknown compound) 7.5e-10 M
  10-Formyl-5,8-dideazafolate + 5'-Phosphoribosylglycinamide => 5,8-Dideazafolate + 5'-Phosphoribosyl-N-formylglycinamide; tissue leukemia cell; inhibited by Homo-5,10-Dideazatetrahydrofolate; rate law Inhibition; recombinant; pH 7.5, 25 °C; Ki(Homo-5,10-Dideazatetrahydrofolate) 1.6e-09 M, concentration(5'-Phosphoribosylglycinamide) 5e-06 M, concentration(unknown compound) 7.5e-10 M, concentration(10-Formyl-5,8-dideazafolate) 1e-06 M
  10-Formyl-5,8-dideazafolate + 5'-Phosphoribosylglycinamide => 5,8-Dideazafolate + 5'-Phosphoribosyl-N-formylglycinamide; tissue leukemia cell; inhibited by 5,10-Dideazapteroic acid; rate law Inhibition; recombinant; pH 7.5, 25 °C; concentration(10-Formyl-5,8-dideazafolate) 1e-06 M, concentration(5'-Phosphoribosylglycinamide) 5e-06 M, concentration(unknown compound) 7.5e-10 M, Ki(5,10-Dideazapteroic acid) 2.1e-08 M
  5'-Phosphoribosylglycinamide + 10-Formyl-5,8-dideazafolate => 5'-Phosphoribosyl-N-formylglycinamide + 5,8-Dideazafolate; tissue leukemia cell; inhibited by LY309887; rate law Inhibition; recombinant; pH 7.5, 25 °C; concentration(unknown compound) 7.5e-10 M, concentration(5'-Phosphoribosylglycinamide) 5e-06 M, Ki(LY309887) 6e-10 M, concentration(10-Formyl-5,8-dideazafolate) 1e-06 M
  10-Formyl-5,8-dideazafolate + 5'-Phosphoribosylglycinamide => 5,8-Dideazafolate + 5'-Phosphoribosyl-N-formylglycinamide; tissue leukemia cell; inhibited by (6R)-5,10-Dideazatetrahydrofolate hexaglutamate; rate law Competitive inhibition; recombinant; pH 7.5, 25 °C; concentration(5'-Phosphoribosylglycinamide) 5e-06 M, Ki((6R)-5,10-Dideazatetrahydrofolate hexaglutamate) 1.1e-10 M, concentration(10-Formyl-5,8-dideazafolate) 1e-06 M, concentration(unknown compound) 7.5e-10 M
  10-Formyl-5,8-dideazafolate + 5'-Phosphoribosylglycinamide => 5,8-Dideazafolate + 5'-Phosphoribosyl-N-formylglycinamide; tissue leukemia cell; rate law Michaelis-Menten; recombinant; pH 7.5, 25 °C; Km(5'-Phosphoribosylglycinamide) 7.6e-07 M, concentration(unknown compound) 7.5e-10 M, concentration(10-Formyl-5,8-dideazafolate) 1e-05 M
  5'-Phosphoribosylglycinamide + 10-Formyl-5,8-dideazafolate => 5,8-Dideazafolate + 5'-Phosphoribosyl-N-formylglycinamide; tissue leukemia cell; rate law Michaelis-Menten; recombinant; pH 7.5, 37 °C; Km(5'-Phosphoribosylglycinamide) 1.5e-06 M, concentration(10-Formyl-5,8-dideazafolate) 1e-05 M, concentration(unknown compound) 7.5e-10 M
  10-Formyl-5,8-dideazafolate + 5'-Phosphoribosylglycinamide => 5,8-Dideazafolate + 5'-Phosphoribosyl-N-formylglycinamide; tissue L1210 cell; rate law Michaelis-Menten; pH 7.5, 25 °C; Km(5'-Phosphoribosylglycinamide) 7.6e-07 M, concentration(10-Formyl-5,8-dideazafolate) 1e-05 M, concentration(unknown compound) 7.5e-10 M
  5'-Phosphoribosylglycinamide + 10-Formyl-5,8-dideazafolate => 5'-Phosphoribosyl-N-formylglycinamide + 5,8-Dideazafolate; tissue L1210 cell; rate law Michaelis-Menten; pH 7.5, 37 °C; concentration(unknown compound) 7.5e-10 M, concentration(10-Formyl-5,8-dideazafolate) 1e-05 M, Km(5'-Phosphoribosylglycinamide) 1.5e-06 M
  5'-Phosphoribosylglycinamide + 10-Formyl-5,8-dideazafolate => 5,8-Dideazafolate + 5'-Phosphoribosyl-N-formylglycinamide; tissue leukemia cell; inhibited by (6R)-5,10-Dideazatetrahydrofolate; concentration(Enzyme) 5e-09 to 5.5e-08 M, Kd((6R)-5,10-Dideazatetrahydrofolate) 1.8e-09 ± 3e-10 M, concentration((6R)-5,10-Dideazatetrahydrofolate) 4e-09 to 4e-08 M
  5'-Phosphoribosylglycinamide + 10-Formyl-5,8-dideazafolate => 5,8-Dideazafolate + 5'-Phosphoribosyl-N-formylglycinamide; tissue leukemia cell; inhibited by (6R)-5,10-Dideazatetrahydrofolate hexaglutamate; concentration(Enzyme) 1e-09 M, concentration((6R)-5,10-Dideazatetrahydrofolate hexaglutamate) 4e-10 to 4e-09 M, Kd((6R)-5,10-Dideazatetrahydrofolate hexaglutamate) 1.9e-10 ± 4e-11 M
  5'-Phosphoribosylglycinamide + 10-Formyl-5,8-dideazafolate => 5,8-Dideazafolate + 5'-Phosphoribosyl-N-formylglycinamide; tissue leukemia cell; inhibited by (6R)-5,10-Dideazatetrahydrofolate; concentration((6R)-5,10-Dideazatetrahydrofolate) 2e-06 M, Kd(5'-Phosphoribosylglycinamide) 9e-07 M
  5'-Phosphoribosylglycinamide + 10-Formyl-5,8-dideazafolate => 5'-Phosphoribosyl-N-formylglycinamide + 5,8-Dideazafolate; tissue leukemia cell; Kd(5'-Phosphoribosylglycinamide) 1.1e-06 M